Organism: Homo sapiens

Regulation collected from pathway and interaction resources:
E2F4 (Transcription factor E2F4) regulates transcription of [this gene product] [HTRIdb; PMID 17531812]
Binding partners, no direction known: ADAMTSL4 [HuRI, IntAct; PMID 25416956, 32296183]; CATSPER1 [HuRI, IntAct; PMID 25416956, 32296183]; CREB5 [HuRI, IntAct; PMID 25416956, 32296183]; GLRX3 [HuRI, IntAct; PMID 25416956, 32296183]; HOXA1 [HuRI, IntAct; PMID 25416956, 32296183]; JOSD1 [HuRI, IntAct; PMID 25416956, 32296183]; KRTAP10-11 [HuRI, IntAct; PMID 25416956, 32296183]; KRTAP10-7 [HuRI, IntAct; PMID 25416956, 32296183]; KRTAP10-8 [HuRI, IntAct; PMID 25416956, 32296183]; KRTAP10-9 [HuRI, IntAct; PMID 25416956, 32296183]; KRTAP26-1 [HuRI, IntAct; PMID 25416956, 32296183]; KRTAP4-12 [HuRI, IntAct; PMID 25416956, 32296183]; KRTAP4-2 [HuRI, IntAct; PMID 25416956, 32296183]; KRTAP5-2 [HuRI, IntAct; PMID 32296183]; KRTAP5-6 [HuRI, IntAct; PMID 25416956, 32296183]; KRTAP5-9 [HuRI, IntAct; PMID 25416956, 32296183]; [this gene product] [HuRI, IntAct; PMID 25416956, 32296183]; LCE1B [HuRI, IntAct; PMID 25416956, 29892012, 32296183]; LCE2A [HuRI, IntAct; PMID 25416956, 32296183]; LCE3E [HuRI, IntAct; PMID 25416956, 32296183]; LCE4A [HuRI, IntAct; PMID 25416956, 32296183]; NTAQ1 [HuRI, IntAct; PMID 25416956, 32296183]; NUFIP2 [HuRI, IntAct; PMID 25416956, 32296183]; OTX1 [HuRI, IntAct; PMID 25416956, 32296183]; PRKAB2 [HuRI, IntAct; PMID 25416956, 32296183]; PTPMT1 [HuRI, IntAct; PMID 25416956, 32296183]; SMCP [HuRI, IntAct; PMID 25416956, 32296183]

Intercellular roles and location: intracellular

Target: KRTAP9-2
Identifier: Q9BYQ4
Protein name: Keratin-associated protein 9-2